MNXR113198: pyrrole-2-carboxylate carboxy-lyase

Reaction: 1H-pyrrole + CO2 = pyrrole-2-carboxylate + H(+)
Mass and charge balanced.
EC numbers: 4.1.1.93 (pyrrole-2-carboxylate decarboxylase)

The same reaction in each source database:
- KEGG R09794 (pyrrole-2-carboxylate carboxy-lyase): Pyrrole-2-carboxylate <=> Pyrrole + CO2
- MetaCyc RXN-12388: pyrrole-2-carboxylate + H+ => a pyrrole + CO2
- Rhea 31375: pyrrole-2-carboxylate + H(+) = 1H-pyrrole + CO2
- ModelSEED rxn16636 (pyrrole-2-carboxylate carboxy-lyase; R09794): H+ + Pyrrole-2-carboxylate = CO2 + Pyrrole
- ModelSEED rxn22858 (pyrrole-2-carboxylate decarboxylase; RXN-12388.c; pyrrole-2-carboxylate carboxy-lyase): H+ + Pyrrole-2-carboxylate = CO2 + Pyrroles
